# 7,8-dihydroneopterin 3'-triphosphate diphosphohydrolase
KEGG reaction R04638

## Equation
7,8-Dihydroneopterin 3'-triphosphate + H2O <=> Dihydroneopterin phosphate + Diphosphate

## Compounds
- H2O (C00001, H2O)
- Diphosphate (C00013, H4P2O7)
- 7,8-Dihydroneopterin 3'-triphosphate (C04895, C9H16N5O13P3)
- Dihydroneopterin phosphate (C05925, C9H14N5O7P)

## Substrate-product pairs
- 7,8-Dihydroneopterin 3'-triphosphate / Dihydroneopterin phosphate (RC00002)

## Pathways
- Folate biosynthesis (map00790)
- Metabolic pathways (map01100)
- Biosynthesis of cofactors (map01240)

## Modules
- Tetrahydrofolate biosynthesis, GTP => THF (M00126)

## Enzymes
- dihydroneopterin triphosphate diphosphatase (EC 3.6.1.67)

## Orthologs
- dihydroneopterin triphosphate diphosphatase (nudB, ntpA, K08310): E. coli nudB
- dihydroneopterin triphosphate pyrophosphohydrolase (folQ, K19965)

## Cross-references
- RHEA: 25305
